N-methyl-N-(6-methoxy-1-phenyl-1,2,3,4-tetrahydronaphthalen-2-ylmethyl)aminomethylcarboxylic acid
Rattus norvegicus, Comparative Toxicogenomics Database, MeSH C520612

N-methyl-N-(6-methoxy-1-phenyl-1,2,3,4-tetrahydronaphthalen-2-ylmethyl)aminomethylcarboxylic acid results in decreased activity of protein:
- Slc6a9 (PMID 20655511)

Interactions in context:
- N-methyl-N-(6-methoxy-1-phenyl-1,2,3,4-tetrahydronaphthalen-2-ylmethyl)aminomethylcarboxylic acid inhibits the reaction [Ethanol results in decreased expression of ADCY10 mRNA] (PMID 20655511)
- N-methyl-N-(6-methoxy-1-phenyl-1,2,3,4-tetrahydronaphthalen-2-ylmethyl)aminomethylcarboxylic acid inhibits the reaction [Ethanol results in decreased expression of ADCYAP1 mRNA] (PMID 20655511)
- N-methyl-N-(6-methoxy-1-phenyl-1,2,3,4-tetrahydronaphthalen-2-ylmethyl)aminomethylcarboxylic acid inhibits the reaction [Ethanol results in decreased expression of CALM3 mRNA] (PMID 20655511)
- N-methyl-N-(6-methoxy-1-phenyl-1,2,3,4-tetrahydronaphthalen-2-ylmethyl)aminomethylcarboxylic acid inhibits the reaction [Ethanol results in decreased expression of CREBBP mRNA] (PMID 20655511)
- N-methyl-N-(6-methoxy-1-phenyl-1,2,3,4-tetrahydronaphthalen-2-ylmethyl)aminomethylcarboxylic acid inhibits the reaction [Ethanol results in increased expression of DLG4 mRNA] (PMID 20655511)
- N-methyl-N-(6-methoxy-1-phenyl-1,2,3,4-tetrahydronaphthalen-2-ylmethyl)aminomethylcarboxylic acid inhibits the reaction [Ethanol results in increased expression of ELK1 mRNA] (PMID 20655511)
- N-methyl-N-(6-methoxy-1-phenyl-1,2,3,4-tetrahydronaphthalen-2-ylmethyl)aminomethylcarboxylic acid inhibits the reaction [Ethanol results in decreased expression of GNAO1 mRNA] (PMID 20655511)
- N-methyl-N-(6-methoxy-1-phenyl-1,2,3,4-tetrahydronaphthalen-2-ylmethyl)aminomethylcarboxylic acid inhibits the reaction [Ethanol results in increased expression of GNAZ mRNA] (PMID 20655511)
- N-methyl-N-(6-methoxy-1-phenyl-1,2,3,4-tetrahydronaphthalen-2-ylmethyl)aminomethylcarboxylic acid inhibits the reaction [Ethanol results in decreased expression of GNG10 mRNA] (PMID 20655511)
- N-methyl-N-(6-methoxy-1-phenyl-1,2,3,4-tetrahydronaphthalen-2-ylmethyl)aminomethylcarboxylic acid inhibits the reaction [Ethanol results in decreased expression of GRIA2 mRNA] (PMID 20655511)
- N-methyl-N-(6-methoxy-1-phenyl-1,2,3,4-tetrahydronaphthalen-2-ylmethyl)aminomethylcarboxylic acid inhibits the reaction [Ethanol results in increased expression of GRID1 mRNA] (PMID 20655511)
- N-methyl-N-(6-methoxy-1-phenyl-1,2,3,4-tetrahydronaphthalen-2-ylmethyl)aminomethylcarboxylic acid inhibits the reaction [Ethanol results in decreased expression of GRID2 mRNA] (PMID 20655511)
- N-methyl-N-(6-methoxy-1-phenyl-1,2,3,4-tetrahydronaphthalen-2-ylmethyl)aminomethylcarboxylic acid inhibits the reaction [Ethanol results in decreased expression of GRIK1 mRNA] (PMID 20655511)
- N-methyl-N-(6-methoxy-1-phenyl-1,2,3,4-tetrahydronaphthalen-2-ylmethyl)aminomethylcarboxylic acid inhibits the reaction [Ethanol results in decreased expression of GRIN2B mRNA] (PMID 20655511)
- N-methyl-N-(6-methoxy-1-phenyl-1,2,3,4-tetrahydronaphthalen-2-ylmethyl)aminomethylcarboxylic acid inhibits the reaction [Ethanol results in decreased expression of GRIN2D mRNA] (PMID 20655511)
- N-methyl-N-(6-methoxy-1-phenyl-1,2,3,4-tetrahydronaphthalen-2-ylmethyl)aminomethylcarboxylic acid inhibits the reaction [Ethanol results in increased expression of GRIPAP1 mRNA] (PMID 20655511)
- N-methyl-N-(6-methoxy-1-phenyl-1,2,3,4-tetrahydronaphthalen-2-ylmethyl)aminomethylcarboxylic acid inhibits the reaction [Ethanol results in decreased expression of GRM3 mRNA] (PMID 20655511)
- N-methyl-N-(6-methoxy-1-phenyl-1,2,3,4-tetrahydronaphthalen-2-ylmethyl)aminomethylcarboxylic acid inhibits the reaction [Ethanol results in increased expression of GRM5 mRNA] (PMID 20655511)
- N-methyl-N-(6-methoxy-1-phenyl-1,2,3,4-tetrahydronaphthalen-2-ylmethyl)aminomethylcarboxylic acid inhibits the reaction [Ethanol results in decreased expression of GRM6 mRNA] (PMID 20655511)
- N-methyl-N-(6-methoxy-1-phenyl-1,2,3,4-tetrahydronaphthalen-2-ylmethyl)aminomethylcarboxylic acid inhibits the reaction [Ethanol results in decreased expression of JUN mRNA] (PMID 20655511)
- N-methyl-N-(6-methoxy-1-phenyl-1,2,3,4-tetrahydronaphthalen-2-ylmethyl)aminomethylcarboxylic acid inhibits the reaction [Ethanol results in decreased expression of MAP2K1 mRNA] (PMID 20655511)
- N-methyl-N-(6-methoxy-1-phenyl-1,2,3,4-tetrahydronaphthalen-2-ylmethyl)aminomethylcarboxylic acid inhibits the reaction [Ethanol results in increased expression of PIK3R1 mRNA] (PMID 20655511)
- N-methyl-N-(6-methoxy-1-phenyl-1,2,3,4-tetrahydronaphthalen-2-ylmethyl)aminomethylcarboxylic acid inhibits the reaction [Ethanol results in decreased expression of PIK3R3 mRNA] (PMID 20655511)
- N-methyl-N-(6-methoxy-1-phenyl-1,2,3,4-tetrahydronaphthalen-2-ylmethyl)aminomethylcarboxylic acid inhibits the reaction [Ethanol results in decreased expression of PLCL1 mRNA] (PMID 20655511)
- N-methyl-N-(6-methoxy-1-phenyl-1,2,3,4-tetrahydronaphthalen-2-ylmethyl)aminomethylcarboxylic acid inhibits the reaction [Ethanol results in decreased expression of PPP3CB mRNA] (PMID 20655511)
- N-methyl-N-(6-methoxy-1-phenyl-1,2,3,4-tetrahydronaphthalen-2-ylmethyl)aminomethylcarboxylic acid inhibits the reaction [Ethanol results in decreased expression of PPP3CC mRNA] (PMID 20655511)
- N-methyl-N-(6-methoxy-1-phenyl-1,2,3,4-tetrahydronaphthalen-2-ylmethyl)aminomethylcarboxylic acid inhibits the reaction [Ethanol results in decreased expression of PRKCA mRNA] (PMID 20655511)
- N-methyl-N-(6-methoxy-1-phenyl-1,2,3,4-tetrahydronaphthalen-2-ylmethyl)aminomethylcarboxylic acid inhibits the reaction [Ethanol results in increased expression of PRKCD mRNA] (PMID 20655511)
- N-methyl-N-(6-methoxy-1-phenyl-1,2,3,4-tetrahydronaphthalen-2-ylmethyl)aminomethylcarboxylic acid inhibits the reaction [Ethanol results in decreased expression of PRKCI mRNA] (PMID 20655511)
- N-methyl-N-(6-methoxy-1-phenyl-1,2,3,4-tetrahydronaphthalen-2-ylmethyl)aminomethylcarboxylic acid inhibits the reaction [Ethanol results in decreased expression of SLC1A2 mRNA] (PMID 20655511)
- N-methyl-N-(6-methoxy-1-phenyl-1,2,3,4-tetrahydronaphthalen-2-ylmethyl)aminomethylcarboxylic acid inhibits the reaction [Ethanol results in increased expression of SLC1A4 mRNA] (PMID 20655511)
- N-methyl-N-(6-methoxy-1-phenyl-1,2,3,4-tetrahydronaphthalen-2-ylmethyl)aminomethylcarboxylic acid inhibits the reaction [Ethanol results in decreased expression of SLC30A3 mRNA] (PMID 20655511)
- N-methyl-N-(6-methoxy-1-phenyl-1,2,3,4-tetrahydronaphthalen-2-ylmethyl)aminomethylcarboxylic acid inhibits the reaction [Ethanol results in increased expression of SLC8A3 mRNA] (PMID 20655511)
- N-methyl-N-(6-methoxy-1-phenyl-1,2,3,4-tetrahydronaphthalen-2-ylmethyl)aminomethylcarboxylic acid inhibits the reaction [Ethanol results in decreased expression of SNAP25 mRNA] (PMID 20655511)
